# DNA-directed RNA polymerase subunit beta
KEGG ortholog K03043
Symbol: rpoB
EC: 2.7.7.6

Pathways:
RNA polymerase (map03020)

Functional classification:
KEGG Orthology (KO) > Brite Hierarchies > Protein families: genetic information processing > Transcription machinery
KEGG Orthology (KO) > Brite Hierarchies > Protein families: genetic information processing > DNA repair and recombination proteins
Enzymes > 2. Transferases > 2.7  Transferring phosphorus-containing groups > 2.7.7  Nucleotidyltransferases > 2.7.7.6  DNA-directed RNA polymerase
Transcription machinery > Prokaryotic type > Bacterial type > RNA polymerase > Core subunits
DNA repair and recombination proteins > Prokaryotic type > SSBR (single strand breaks repair) > NER (nucleotide excision repair) > TCR (transcription coupled repair) factors > DNA-directed RNA polymerase complex (RNAP)
RNA polymerases [br01611.html] > RNA polymerases in prokaryotes and eukaryotes

Genes in model organisms:
Arabidopsis thaliana (thale cress): rpoB
Escherichia coli K-12 MG1655: rpoB
Bacillus subtilis subsp. subtilis 168: rpoB
Oryza sativa japonica (Japanese rice): rpoB
Mycobacterium tuberculosis H37Rv: rpoB
Pseudomonas aeruginosa PAO1: rpoB
Synechocystis sp. PCC 6803: rpoB

Cross-references:
COG: COG0085
GO: 0003899

References:
Ovchinnikov YA et al. The primary structure of Escherichia coli RNA polymerase. Nucleotide sequence of the rpoB gene and amino-acid sequence of the beta-subunit. Eur J Biochem 116:621-9 (1981) PMID:6266829
